Curated chemical-gene interactions, Comparative Toxicogenomics Database
Organism: organism not stated

Interactions in context:
- the compound binds to and results in increased activity of MLNR protein (PMID 17785939, 17785940)

Compound: mitemcinal (MeSH C103741)
